KIR2DS5: pathway-derived functional interactions
Reactome functional interaction network. Organism: Homo sapiens.

- KIR2DS5 is functionally linked, without direction, to [same complex, shared input] TYROBP.